L-Arginine/nitric oxide regulates skeletal muscle development via muscle fibre-specific nitric oxide/mTOR pathway in chickens
L-Arginine/nitric oxide regulates skeletal muscle development via muscle fibre-specific nitric oxide/mTOR pathway in chickens. Ruxia Wang, et al. Anim Nutr. 2022 Sep;10:68-85. PMC9125674, F12

Schematic illustration of regulatory effect of L-Arg/NO on protein turnover. L-Arg/NO suppresses protein synthesis via mTOR/p70S6K pathway in a muscle fibre-dependent manner in chickens. (A) In myoblasts from chicken embryo pectoralis major muscle (fast-twitch glycolytic fibres), L-Arg/NO increases protein deposition by inhibiting protein synthesis via mTOR/p70S6K and suppressing protein hydrolysis via atrogin-1/MuRF-1 pathways. (B) In myoblasts from chicken embryo biceps femoris muscle (slow-twitch oxidative fibers), the effect of L-Arg/NO shows a weak effect. Solid arrowhead: strong positive effect; dotted arrowhead: weak positive effect; solid T-line, strong negative effect; dotted T-line, weak negative effect. L-arginine = L-Arg; NO = nitric oxide; NOS = nitric oxide synthase; p70S6K = protein S6 kinase beta-1; MuRF1 = muscle RING finger 1.
